ERBB2 Regulates Cell Motility

Organism: Homo sapiens
Source: Reactome R-HSA-6785631; GO: regulation of cell motility (GO:2000145)

Part of: Signaling by ERBB2

Activated ERBB2 heterodimers regulate cell motility through association with MEMO1. MEMO1 retains activated RHOA GTPase and its associated protein DIAPH1 at the plasma membrane, thus linking ERBB2 activation with the microtubule and actin dynamics downstream of the RHOA:GTP:DIAPH1 complex (Marone et al. 2004, Qiu et al. 2008, Zaoui et al. 2008, Zaoui et al. 2010).
Evidence (PubMed): 15156151, 18045866, 20937854, 18955552

Steps in order:

1. Phosphorylated ERBB2 heterodimers bind MEMO1
ERBB2 phosphorylated on tyrosine residue Y1222 binds MEMO1 (mediator of ERBB2-driven cell motility) (Marone et al. 2004, Qiu et al. 2008, Zaoui et al. 2010, Feracci et al. 2011).
Equation: MEMO1 [cytosol] + p-ERBB2 heterodimers [plasma membrane] -> p-ERBB2 heterodimers:MEMO1 [plasma membrane]
Where:
  p-ERBB2 heterodimers = any of p-6Y-ERBB2 heterodimers, Autophosphorylated p-Y877-ERBB2 heterodimers
  p-6Y-ERBB2 heterodimers = any of EGF:p-6Y-EGFR:p-6Y,Y1112-ERBB2, NRG1/2:p-10Y-ERBB3:p-Y-ERBB2, NRGs/EGFLs:p-ERBB4:p-6Y-ERBB2
  EGF:p-6Y-EGFR:p-6Y,Y1112-ERBB2 = complex of EGF:p-6Y-EGFR, p-6Y,Y1112-ERBB2
  EGF:p-6Y-EGFR = complex of p-6Y-EGFR, EGF
  p-6Y-EGFR: with O4'-phospho-L-tyrosine at 1016, O4'-phospho-L-tyrosine at 1069, O4'-phospho-L-tyrosine at 1092, O4'-phospho-L-tyrosine at 1110, O4'-phospho-L-tyrosine at 1172, O4'-phospho-L-tyrosine at 1197
  p-6Y,Y1112-ERBB2: with O4'-phospho-L-tyrosine at 1023, O4'-phospho-L-tyrosine at 1112, O4'-phospho-L-tyrosine at 1139, O4'-phospho-L-tyrosine at 1196, O4'-phospho-L-tyrosine at 1221, O4'-phospho-L-tyrosine at 1222, O4'-phospho-L-tyrosine at 1248
  NRG1/2:p-10Y-ERBB3:p-Y-ERBB2 = complex of p-Y-ERBB2, NRG1/2:p-10Y-ERBB3
  p-Y-ERBB2: with O4'-phospho-L-tyrosine
  NRG1/2:p-10Y-ERBB3 = complex of NRG1/2, p-ERBB3
  NRG1/2 = any of NRG2, NRG1
  NRG1 = any of NRG1, NRG1-10
  p-ERBB3: with O4'-phospho-L-tyrosine at 1328, O4'-phospho-L-tyrosine at 1054, O4'-phospho-L-tyrosine at 1197, O4'-phospho-L-tyrosine at 1199, O4'-phospho-L-tyrosine at 1222, O4'-phospho-L-tyrosine at 1224, O4'-phospho-L-tyrosine at 1260, O4'-phospho-L-tyrosine at 1262, O4'-phospho-L-tyrosine at 1276, O4'-phospho-L-tyrosine at 1289
  NRGs/EGFLs:p-ERBB4:p-6Y-ERBB2 = any of NRGs/EGFLs:p-ERBB4cyt2:p-6Y-ERBB2, NRGs/EGFLs:p-ERBB4cyt1:p-6Y-ERBB2
  NRGs/EGFLs:p-ERBB4cyt2:p-6Y-ERBB2 = complex of NRGs/EGF-like ligands:p-ERBB4cyt2, p-6Y-ERBB2
  NRGs/EGF-like ligands:p-ERBB4cyt2 = complex of p-Y1172,Y1226-ERBB4 JM-A CYT-2 isoform, NRGs/EGF-like ligands
  p-Y1172,Y1226-ERBB4 JM-A CYT-2 isoform: with O4'-phospho-L-tyrosine at 1172, O4'-phospho-L-tyrosine at 1226
  NRGs/EGF-like ligands = any of EGF-like growth factors, NRG1/2/3/4
  EGF-like growth factors = any of BTC(32-111), EREG(63-108), HBEGF(63-148)
  NRG1/2/3/4 = any of NRG1, NRG4, NRG2, NRG3
  p-6Y-ERBB2: with O4'-phospho-L-tyrosine at 1023, O4'-phospho-L-tyrosine at 1139, O4'-phospho-L-tyrosine at 1196, O4'-phospho-L-tyrosine at 1221, O4'-phospho-L-tyrosine at 1222, O4'-phospho-L-tyrosine at 1248
  NRGs/EGFLs:p-ERBB4cyt1:p-6Y-ERBB2 = complex of NRGs/EGF-like ligands:p-ERBB4cyt1, p-6Y-ERBB2
  NRGs/EGF-like ligands:p-ERBB4cyt1 = complex of p-ERBB4cyt1, NRGs/EGF-like ligands
  p-ERBB4cyt1 = any of p-ERBB4 JM-A CYT-1, p-ERBB4 JM-B CYT-1
  p-ERBB4 JM-A CYT-1: with O4'-phospho-L-tyrosine at 1056, O4'-phospho-L-tyrosine at 1188, O4'-phospho-L-tyrosine at 1242
  p-ERBB4 JM-B CYT-1: with O4'-phospho-L-tyrosine at 1046, O4'-phospho-L-tyrosine at 1178, O4'-phospho-L-tyrosine at 1232
  Autophosphorylated p-Y877-ERBB2 heterodimers = any of EGF:p-6Y-EGFR:p-7Y,Y1112-ERBB2, NRG1/2:p-10Y-ERBB3:p-Y,877-ERBB2, NRGs/EGFLs:p-ERBB4:p-7Y-ERBB2
  EGF:p-6Y-EGFR:p-7Y,Y1112-ERBB2 = complex of EGF:p-6Y-EGFR, p-7Y,Y1112-ERBB2
  p-7Y,Y1112-ERBB2: with O4'-phospho-L-tyrosine at 1023, O4'-phospho-L-tyrosine at 1112, O4'-phospho-L-tyrosine at 1139, O4'-phospho-L-tyrosine at 1196, O4'-phospho-L-tyrosine at 1221, O4'-phospho-L-tyrosine at 1222, O4'-phospho-L-tyrosine at 1248, O4'-phospho-L-tyrosine at 877
  NRG1/2:p-10Y-ERBB3:p-Y,877-ERBB2 = complex of NRG1/2:p-10Y-ERBB3, p-Y,Y877-ERBB2
  p-Y,Y877-ERBB2: with O4'-phospho-L-tyrosine, O4'-phospho-L-tyrosine at 877
  NRGs/EGFLs:p-ERBB4:p-7Y-ERBB2 = any of NRGs/EGFLs:p-ERBB4cyt1:p-7Y-ERBB2, NRGs/EGFLs:p-ERBB4cyt2:p-7Y-ERBB2
  NRGs/EGFLs:p-ERBB4cyt1:p-7Y-ERBB2 = complex of NRGs/EGF-like ligands:p-ERBB4cyt1, p-7Y-ERBB2
  p-7Y-ERBB2: with O4'-phospho-L-tyrosine at 1023, O4'-phospho-L-tyrosine at 1139, O4'-phospho-L-tyrosine at 1196, O4'-phospho-L-tyrosine at 1221, O4'-phospho-L-tyrosine at 1222, O4'-phospho-L-tyrosine at 1248, O4'-phospho-L-tyrosine at 877
  NRGs/EGFLs:p-ERBB4cyt2:p-7Y-ERBB2 = complex of NRGs/EGF-like ligands:p-ERBB4cyt2, p-7Y-ERBB2
  p-ERBB2 heterodimers:MEMO1 = complex of MEMO1, p-ERBB2 heterodimers
Evidence (PubMed): 15156151, 21840311, 18045866, 20937854
Follows, from another pathway: Trans-autophosphorylation of p-Y877-ERBB2 heterodimers (in Signaling by ERBB2); Trans-autophosphorylation of ERBB2 heterodimers (in Signaling by ERBB2)
Followed by: step 2

2. MEMO1 binds RHOA:GTP:DIAPH1
MEMO1, in complex with phosphorylated ERBB2 heterodimers, associates with the complex of activated RHOA and formin family member DIAPH1. MEMO1 maintains the plasma membrane association of the RHOA:GTP:DIAPH1 complex (Zaoui et al. 2008) and modulates RHOA:GTP:DIAPH1-regulated actin and microtubule dynamics and the consequent cell motility/migration downstream of ERBB2 (Marone et al. 2004, Zaoui et al. 2010).
Equation: p-ERBB2 heterodimers:MEMO1 + RHOA:GTP:DIAPH1 -> p-ERBB2 heterodimers:MEMO1:RHOA:GTP:DIAPH1
Compartment: plasma membrane
Where:
  RHOA:GTP:DIAPH1 = complex of DIAPH1 dimer, RHOA:GTP
  DIAPH1 dimer = complex of 2 DIAPH1
  RHOA:GTP = complex of GTP, RhoA
  p-ERBB2 heterodimers:MEMO1:RHOA:GTP:DIAPH1 = complex of p-ERBB2 heterodimers:MEMO1, RHOA:GTP:DIAPH1
Evidence (PubMed): 15156151, 20937854, 18955552
Follows, from another pathway: DIAPH1 binds RHOA:GTP (in RHO GTPases Activate Formins)

Genes (15): BTC, DIAPH1, EGF, EGFR, ERBB2, ERBB3, ERBB4, EREG, HBEGF, MEMO1, NRG1, NRG2, NRG3, NRG4, RHOA